# G13095 + UDP-D-glucuronate <=> G13096 + UDP
KEGG reaction R12296

[Equation]
G13095 + UDP-D-glucuronate <=> G13096 + UDP

[Pathways]
- Mannose type O-glycan biosynthesis (map00515)
- Metabolic pathways (map01100)

[Modules]
- O-glycan biosynthesis, mannose type (core M3) (M00872)

[Enzymes]
- (EC 2.4.1.-)

[Orthologs]
- beta-1,4-glucuronyltransferase 1 (B4GAT1, K21032): human B4GAT1

[Cross-references]
- RHEA: 46863
